MNXR182577: dihydroorotate dehydrogenase

Reaction: orotate (MNXM235) + 2,3-dimethyl-6-phytylbenzene-1,4-diol (MNXM4266) = (S)-dihydroorotate (MNXM252) + gamma-tocopherol (MNXM733034)
Not balanced or not checked.
Compounds:
- orotate (MNXM235; chebi:30839), C5H3N2O4, charge -1, SMILES O=C1C=C(C(=O)[O-])NC(=O)N1
- 2,3-dimethyl-6-phytylbenzene-1,4-diol (MNXM4266; chebi:75921), C28H48O2, charge 0, SMILES CC1=C(O)C=C(C/C=C(\C)CCC[C@H](C)CCC[C@H](C)CCCC(C)C)C(O)=C1C
- (S)-dihydroorotate (MNXM252; chebi:30864), C5H5N2O4, charge -1, SMILES O=C1C[C@@H](C(=O)[O-])NC(=O)N1
- gamma-tocopherol (MNXM733034; chebi:18185), C28H48O2, charge 0, SMILES CC1=C(O)C=C2CC[C@@](C)(CCC[C@H](C)CCC[C@H](C)CCCC(C)C)OC2=C1C
EC numbers: 1.3.5.2 (dihydroorotate dehydrogenase (quinone))

The same reaction in each source database:
- ModelSEED rxn38873 (dihydroorotate dehydrogenase; DIHYDROOROTATE-DEHYDROGENASE-RXN.w.chlamyexp.DMPBQ_GAMA-TOCOPHEROL): S-Dihydroorotate + gamma-Tocopherol = 2 H+ + Orotate + 2,3-Dimethyl-5-phytylquinol
